Relations of Homo sapiens TRIM4 in Comparative Toxicogenomics Database, through Pathway Commons
This database curates links between chemicals and genes. Its gene-to-gene pairs are inferred by rule, often only because both genes are linked to the same chemical, so the cited papers may not show a direct effect.

TRIM4 has its expression controlled by INS [PMID 28628672].
TRIM4 is affected by 2-methylcholine [PMID 21179406]; 3-isobutyl-1-methyl-7H-xanthine [PMID 28628672]; 4,4'-sulfonyldiphenol [PMID 28628672]; 5-aza-2'-deoxycytidine [PMID 23300844]; CGP 52608 [PMID 28238834]; Lactic Acid [PMID 30851411]; aristolochic acid A [PMID 33212167]; benzo[a]pyrene [PMID 26238291, 27901495]; bisphenol A [PMID 28628672]; cisplatin [PMID 19561079, 23300844]; copper(II) sulfate [PMID 19549813]; cyclosporin A [PMID 25562108]; dexamethasone [PMID 28628672]; ethyl methanesulfonate [PMID 23649840]; formaldehyde [PMID 23649840]; fulvestrant [PMID 31601247]; hydrogen peroxide [PMID 18951874, 20044591]; indometacin [PMID 28628672]; irinotecan [PMID 18927307]; ivermectin [PMID 32959892]; methyl methanesulfonate [PMID 23649840]; ozone [PMID 35430440]; quercetin [PMID 21632981]; succimer [PMID 26378955]; temozolomide [PMID 31758290].
TRIM4 is affected by theophylline [PMID 18951874].
TRIM4 is in a complex with RORA.